2-oxo monocarboxylic acid (Homo sapiens): relations recorded in HumanCyc
These relations were computed from reaction records, so a cited paper may support only one of the underlying steps.

2-oxo monocarboxylic acid is produced from D-alpha-amino acid; proteinogenic amino acid.
2-oxo monocarboxylic acid is used to produce L-glutamic 5-semialdehyde zwitterion; proteinogenic amino acid.
2-oxo monocarboxylic acid reacts with L-ornithinium(1+).